Organism: Homo sapiens
Source: Phospho.ELM

Substrates and sites (1):
- LEF1 (lymphoid enhancer binding factor 1): T155 VQPSHAVHPLTPLITYSDEHF; S166 PLITYSDEHFSPGSHPSHIPS; PMID 12556497

Kinase or kinase group: NLK (nemo like kinase)
